1,2-dehydroreticulinium reductase (NADPH)
Rhea reaction RHEA:17569

Enzyme classification: EC 1.5.1.27, 1,2-dehydroreticulinium reductase (NADPH)
Equation: (R)-reticuline + NADP(+) = 1,2-dehydroreticuline + NADPH + H(+)
Left side:
- (R)-reticuline [(R)-reticulinium(1+)]: CHEBI:58144; formula C19H24NO4, charge 1; SMILES COc1ccc(C[C@@H]2c3cc(O)c(OC)cc3CC[NH+]2C)cc1O
- NADP(+) [NADP(3−)]: CHEBI:58349; formula C21H25N7O17P3, charge -3; SMILES NC(=O)c1ccc[n+]([C@@H]2O[C@H](COP(=O)([O-])OP(=O)([O-])OC[C@H]3O[C@@H](n4cnc5c(N)ncnc54)[C@H](OP(=O)([O-])[O-])[C@@H]3O)[C@@H](O)[C@H]2O)c1
Right side:
- 1,2-dehydroreticuline [reticulinylium]: CHEBI:18363; formula C19H22NO4, charge 1; SMILES COc1ccc(CC2=[N+](C)CCc3cc(OC)c(O)cc32)cc1O
- NADPH [NADPH(4−)]: CHEBI:57783; formula C21H26N7O17P3, charge -4; SMILES NC(=O)C1=CN([C@@H]2O[C@H](COP(=O)([O-])OP(=O)([O-])OC[C@H]3O[C@@H](n4cnc5c(N)ncnc54)[C@H](OP(=O)([O-])[O-])[C@@H]3O)[C@@H](O)[C@H]2O)C=CC1
- H(+) [hydron]: CHEBI:15378; formula H, charge 1; SMILES [H+]
Reaction SMILES (left to right): COC1=CC=C(C[C@@H]2C3=C(C=C(OC)C(O)=C3)CC[NH+]2C)C=C1O.NC(=O)C1=CC=C[N+]([C@@H]2O[C@H](COP(=O)([O-])OP(=O)([O-])OC[C@H]3O[C@@H](N4C=NC5=C4N=CN=C5N)[C@H](OP(=O)([O-])[O-])[C@@H]3O)[C@@H](O)[C@H]2O)=C1>>COC1=CC2=C(C=C1O)C(CC1=CC(O)=C(OC)C=C1)=[N+](C)CC2.NC(=O)C1=CN([C@@H]2O[C@H](COP(=O)([O-])OP(=O)([O-])OC[C@H]3O[C@@H](N4C=NC5=C4N=CN=C5N)[C@H](OP(=O)([O-])[O-])[C@@H]3O)[C@@H](O)[C@H]2O)C=CC1.[H+]
Status: approved, chemically balanced.
Gene Ontology function: GO:0047128 1,2-dehydroreticulinium reductase (NADPH) activity
Cross-references: MetaCyc 1.5.1.27-RXN; MetaCyc 1.5.1.27-RXN; KEGG R04695
Comment: Published in: De-Eknamkul, W. and Zenk, M.H. Purification and properties of 1,2-dehydroreticulinium reductase from Papaver somniferum seedlings. Phytochemistry 31 (1992) 813–821.

Enzymes curated in Swiss-Prot (1 proteins, 1 organisms):
- Papaver somniferum (Opium poppy): STORR, Bifunctional protein STORR (P0DKI7; experimental; PMID:26113639)

Literature: PMID:26113639
